Relations of Homo sapiens thiamine(1+) monophosphate(2-) in Recon X, through Pathway Commons
The pairs below are inferred automatically from reactions and complexes. Any citations are for those, not for the pair itself.

thiamine(1+) monophosphate(2-) is produced from thiamine(1+) diphosphate(1-) [PMID 2171493, 8522961, 9755848].
thiamine(1+) monophosphate(2-) is used to produce thiamine(1+) [PMID 8522961, 11997266].